Itpr2 (MGI:MGI:99418)
GO-CAM causal activity model. Organism: Mus musculus.

Annotated activities:
- Itpr2 has inositol 1,4,5-trisphosphate-gated calcium channel activity [PMID 8063813]
- Itpr2 has intracellularly gated calcium channel activity [PMID 8063813]
- Itpr2 acts causally upstream of or within calcium ion transport [PMID 8063813]
- Itpr2 acts causally upstream of or within cellular response to ethanol [PMID 21436055]
- Itpr2 has phosphatidylinositol binding [PMID 8063813]
Other statements:
- Itpr2 (located in cell cortex) [PMID 9858485]
- Itpr2 (located in cytoplasm) [PMID 9858485]
- Itpr2 (located in sarcoplasmic reticulum) [PMID 16014380]
- Itpr2 (part of signaling receptor complex) [PMID 23382219]